Triclabendazole
Homo sapiens, Comparative Toxicogenomics Database, MeSH D000077682

Triclabendazole results in decreased activity of protein:
- KCNH2 (PMID 28551711)
